One lipid class (a kind of Ganglioside), from SwissLipids.
SMILES: O([C@H]1[C@H]([C@H](O[C@H]([C@@H]1O)O[C@@H]2[C@H](O[C@@H](OC[C@@H]([C@@H](*)O)NC(=O)*)[C@@H]([C@H]2O)O)CO)CO)O[C@H]3[C@@H]([C@H]([C@@H](O)[C@H](O3)CO)O[C@H]4[C@@H]([C@@H](O[C@]5(O[C@]([C@@H]([C@H](C5)O)NC(C)=O)([C@@H]([C@H](O[C@]6(O[C@]([C@@H]([C@H](C6)O)NC(C)=O)([C@@H]([C@@H](CO)O)O)[H])C(=O)[O-])CO)O)[H])C([O-])=O)[C@H]([C@H](O4)CO)O)O)NC(C)=O)[C@]7(O[C@H]([C@H](NC(=O)C)[C@H](C7)O)[C@@H]([C@H](O)CO)O)C(=O)[O-]

Name of this entry: Ganglioside GT1a.